Reaction: CysO-amp + hydrogen sulfide = CysO-SH + AMP
Not balanced or not checked.
Compounds:
- CysO-amp (MNXM1092743; biggM:cysOamp)
- hydrogen sulfide (MNXM1366460; chebi:29919), HS, charge -1, SMILES [H][S-]
- CysO-SH (MNXM1092745; biggM:cysOsh)
- AMP (MNXM728294; chebi:456215), C10H12N5O7P, charge -2, SMILES NC1=NC=NC2=C1N=CN2[C@@H]1O[C@H](COP(=O)([O-])[O-])[C@@H](O)[C@H]1O

The same reaction in each source database:
- BiGG: AMP C10H12N5O7P + CysO-SH = Hydrogen sulfide + CysO-amp

Names: CysO Sulfuration by MoeZ

Source identifiers: BiGG CYSO_II
MetaNetX MNXR155446
